One subsystem of Lesiczka2024 - Genome-scale metabolic model of Rickettsia helvetica (BioModels MODEL2404170002), a genome-scale metabolic model of Rickettsia helvetica: 4 reactions and 4 genes.
The model assigns no subsystems; reactions are grouped by the KEGG pathway of their KEGG reaction, so a group may be only a fragment of its pathway.

- Acetate + ATP ⇌ Acetyl phosphate + ADP in the cytosol. Acetate kinase (EC 2.7.2.1, 2.7.2.15), encoded by Ir9_Rh_00710.
- Acetyl-CoA + Phosphate ⇌ Acetyl phosphate + Coenzyme A in the cytosol. Phosphotransacetylase (EC 2.3.1.8), encoded by Ir9_Rh_00709.
- L-Serine + 5,6,7,8-Tetrahydrofolate ⇌ Glycine + H2O + 5,10-Methylenetetrahydrofolate in the cytosol. Glycine hydroxymethyltransferase, reversible (EC 2.1.2.1), encoded by Ir9_Rh_00267.
- L-Malate + Nicotinamide adenine dinucleotide ⇌ H+ + Nicotinamide adenine dinucleotide - reduced + Oxaloacetate in the cytosol. Malate dehydrogenase (EC 1.1.1.299, 1.1.1.37), encoded by Ir9_Rh_01136.

Genes: Ir9_Rh_00710, Ir9_Rh_00267, Ir9_Rh_01136, Ir9_Rh_00709

Subsystem: Methane metabolism